Regulon: AlsR regulon
Organism: Escherichia coli K-12 MG1655
Source: RegulonDB 14.5
Regulator type: transcription factor
Targets: 6 genes (0 activated, 6 repressed, 0 both)
Site symmetry: inverted-repeat
"Allose utilization regulator," AlsR, negatively controls the expression of genes involved in transport and catabolism of D-allose and low-affinity transport of D-ribose. It is negatively autoregulated and coordinately represses transcription of the divergent gene rpiB, encoding an enzyme in the pentose pathway. Synthesis of alsR and rpiB genes is induced when Escherichia coli is grown on d-allose in the absence of glucose. Gene induction occurs when the physiological inducer, d-allose, binds to AlsR, liberating the repression effect caused by this protein. As a member of the RpiR/YebK/YfhH family of transcriptional regulators, AlsR features an N-terminal domain containing a helix-turn-helix motif Currently, no DNA-binding sites for this regulator have been reported in the literature.
Encoded by: alsR
Also called: AlsR; YjcY; RpiR
Active forms: AlsR
Inactive forms: AlsR-D-allose
Effectors that inactivate it: D-allose

Regulated transcription units and genes:
- rpiB (promoter rpiBp, sigma70): rpiB, allose-6-phosphate isomerase / ribose-5-phosphate isomerase B
    repressor; weak evidence (high-throughput genomic selex-chip evidence; gene expression analysis). PMID 10559180, 29529243, 8576032
- alsRBACE (promoter alsRp2, sigma70): alsR, DNA-binding transcriptional repressor AlsR; alsB, D-allose ABC transporter periplasmic binding protein; alsA, D-allose ABC transporter ATP binding subunit; alsC, D-allose ABC transporter membrane subunit; alsE, D-allulose-6-phosphate 3-epimerase
    repressor; weak evidence (high-throughput genomic selex-chip evidence; gene expression analysis). PMID 29529243, 9401019
- alsRBACE (promoter alsRp1, sigma70): alsR, DNA-binding transcriptional repressor AlsR; alsB, D-allose ABC transporter periplasmic binding protein; alsA, D-allose ABC transporter ATP binding subunit; alsC, D-allose ABC transporter membrane subunit; alsE, D-allulose-6-phosphate 3-epimerase
    repressor; weak evidence (high-throughput genomic selex-chip evidence; gene expression analysis). PMID 29529243, 9401019
